EC 1.14.14.65: sugiol synthase (BRENDA)
Reaction: ferruginol + 2 [reduced NADPH-hemoprotein reductase] + 2 O2 = sugiol + 2 [oxidized NADPH-hemoprotein reductase] + 3 H2O
Class: Oxidoreductases > Acting on paired donors, with incorporation or reduction of molecular oxygen > With reduced flavin or flavoprotein as one donor, and incorporation of one atom of oxygen into the other donor
Synonyms: CYP76AH3

Guo, J.; Ma, X.; Cai, Y.; Ma, Y.; Zhan, Z.; Zhou, Y.J.; Liu, W.; Guan, M.; Yang, J.; Cui, G.; Kang, L.; Yang, L.; Shen, Y.; Tang, J.; Lin, H.; Ma, X.; Jin, B.; Liu, Z.; Peters, R.J.; Zhao, Z.K.; Huang, L. Cytochrome P450 promiscuity leads to a bifurcating biosynthetic pathway for tanshinones (2016), New Phytol., 210, 525-534 .
Organisms: Salvia miltiorrhiza
Protein: CYP76AH3 (A0A0Y0GRS3)
Substrates and products: 11-hydroxyferruginol + [reduced NADPH-hemoprotein reductase] + O2 -> 11-hydroxysugiol + [oxidized NADPH-hemoprotein reductase] + H2O; ferruginol + [reduced NADPH-hemoprotein reductase] + O2 -> sugiol + [oxidized NADPH-hemoprotein reductase] + H2O; enzyme addtionally oxidizes ferruginol at C-11 to give 11-hydroxyferruginol, reaction of EC 1.14.14.60
Source tissue: root (expression is more abundant in the root than in aerial tissues)
Names used: CYP76AH3